conserved hypothetical protein (PA0947)

Organism: Pseudomonas aeruginosa PAO1
Location: Cytoplasmic
General function: negative regulation of DNA-dependent DNA replication initiation

Gene Ontology
Process: negative regulation of DNA-dependent DNA replication initiation